isocitrate-dehydrogenase (cpd28501) in ModelSEED biochemistry

Synonyms: an isocitrate dehydrogenase

MetaCyc isocitrate-dehydrogenase

Formed in:
- H2O + Iso-Cit <=> Phosphate + isocitrate-dehydrogenase (rxn19463, EC 3.1.3.-)
Consumed in:
- ATP + isocitrate-dehydrogenase <=> ADP + Iso-Cit (rxn20545, EC 2.7.11.5)